MNXR192809: GDP-alpha-D-mannose:alpha-D-mannopyranosyl-(1->3)-alpha-D-galactopyranosyl-diphospho-ditrans,octacis-undecaprenol 3-alpha-mannosyltransferase (configuration-retaining)

Reaction: GDP + G13159 = alpha-D-Galactosyl-diphospho-ditrans,octacis-undecaprenol + GDP-D-mannose
Not balanced or not checked.
Compounds:
- GDP (MNXM1103287; keggG:G10620)
- G13159 (MNXM1135791; keggG:G13159)
- alpha-D-Galactosyl-diphospho-ditrans,octacis-undecaprenol (MNXM1135789; keggG:G13157)
- GDP-D-mannose (MNXM731352; keggG:G10614)
EC numbers: 2.4.1.379 (GDP-Man:alpha-D-Gal-diphosphoundecaprenol alpha-1,3-mannosyltransferase)

The same reaction in each source database:
- KEGG R12741 (GDP-alpha-D-mannose:alpha-D-mannopyranosyl-(1->3)-alpha-D-galactopyranosyl-diphospho-ditrans,octacis-undecaprenol 3-alpha-mannosyltransferase (configuration-retaining)): GDP-D-mannose + alpha-D-Galactosyl-diphospho-ditrans,octacis-undecaprenol <=> GDP + G13159
